Maneb (part 5 of 5)
Mus musculus, Comparative Toxicogenomics Database, MeSH D008344

- Melatonin inhibits the reaction [[Paraquat co-treated with Maneb] results in decreased expression of TH protein] (PMID 20964710)
- [Paraquat co-treated with Maneb] results in decreased expression of TH protein (PMID 11124998, 18386188, 20964710)
- [Paraquat co-treated with Maneb] results in increased expression of TH protein (PMID 20455021)
- pimagedine inhibits the reaction [[Paraquat co-treated with Maneb] results in increased expression of TH protein] (PMID 20455021)
- prolinedithiocarbamate inhibits the reaction [[Paraquat co-treated with Maneb] results in increased expression of TH protein] (PMID 20455021)
- Silymarin inhibits the reaction [[Paraquat co-treated with Maneb] results in decreased expression of TH protein] (PMID 20964710)
- [Maneb co-treated with Paraquat] results in increased expression of THEM6 mRNA (PMID 36117858)
- [Maneb co-treated with Paraquat] results in decreased expression of THRB mRNA (PMID 36117858)
- [Paraquat co-treated with Maneb] results in decreased expression of TIMM13 mRNA (PMID 18386188)
- [Maneb co-treated with Paraquat] results in increased expression of TLCD3B mRNA (PMID 36117858)
- [Maneb co-treated with Paraquat] results in decreased expression of TLDC1 mRNA (PMID 36117858)
- [Maneb co-treated with Paraquat] results in decreased expression of TMC4 mRNA (PMID 36117858)
- [Maneb co-treated with Paraquat] results in decreased expression of TMEM132A mRNA (PMID 36117858)
- [Maneb co-treated with Paraquat] results in decreased expression of TMEM150C mRNA (PMID 36117858)
- [Maneb co-treated with Paraquat] results in decreased expression of TMEM151B mRNA (PMID 36117858)
- [Maneb co-treated with Paraquat] results in increased expression of TMEM38A mRNA (PMID 36117858)
- [Paraquat co-treated with Maneb] affects the expression of TMEM42 mRNA (PMID 22563483)
- [Maneb co-treated with Paraquat] results in decreased expression of TMEM87A mRNA (PMID 36117858)
- [Maneb co-treated with Paraquat] results in decreased expression of TMEM8B mRNA (PMID 36117858)
- acetovanillone inhibits the reaction [[Maneb co-treated with Paraquat] results in increased expression of TNF mRNA] (PMID 28202386)
- acetovanillone inhibits the reaction [[Paraquat co-treated with Maneb] results in increased expression of TNF mRNA] (PMID 30797899)
- Glyburide inhibits the reaction [[Maneb co-treated with Paraquat] results in increased expression of TNF mRNA] (PMID 34052309)
- Glyburide inhibits the reaction [[Paraquat co-treated with Maneb] results in increased expression of TNF mRNA] (PMID 32375810)
- [Maneb co-treated with Paraquat] results in increased expression of TNF mRNA (PMID 23963992, 28202386, 34052309)
- Melatonin inhibits the reaction [[Maneb co-treated with Paraquat] results in increased expression of TNF mRNA] (PMID 23963992)
- [Paraquat co-treated with Maneb] results in increased expression of TNF mRNA (PMID 29568078, 30797899, 32169474)
- Poloxamer inhibits the reaction [[Paraquat co-treated with Maneb] results in increased expression of TNF mRNA] (PMID 32169474)
- Silymarin inhibits the reaction [[Maneb co-treated with Paraquat] results in increased expression of TNF mRNA] (PMID 23963992)
- Taurine inhibits the reaction [[Paraquat co-treated with Maneb] results in increased expression of TNF mRNA] (PMID 29568078)
- [Maneb co-treated with Paraquat] results in increased expression of TNFAIP3 mRNA (PMID 23963992)
- Melatonin inhibits the reaction [[Maneb co-treated with Paraquat] results in increased expression of TNFAIP3 mRNA] (PMID 23963992)
- [Maneb co-treated with Paraquat] results in decreased expression of TNFRSF21 mRNA (PMID 36117858)
- [Maneb co-treated with Paraquat] results in decreased expression of TNK2 mRNA (PMID 36117858)
- [Maneb co-treated with Paraquat] results in decreased expression of TNR mRNA (PMID 23017109, 36117858)
- [Maneb co-treated with Paraquat] results in increased expression of TRAF6 mRNA (PMID 23963992)
- Silymarin inhibits the reaction [[Maneb co-treated with Paraquat] results in increased expression of TRAF6 mRNA] (PMID 23963992)
- [Maneb co-treated with Paraquat] results in decreased expression of TRAM1L1 mRNA (PMID 36117858)
- [Maneb co-treated with Paraquat] results in decreased expression of TRIM32 mRNA (PMID 36117858)
- [Maneb co-treated with Paraquat] results in decreased expression of TRMT61A mRNA (PMID 36117858)
- [Maneb co-treated with Paraquat] results in decreased expression of TRO mRNA (PMID 36117858)
- 3-bromo-7-nitroindazole inhibits the reaction [[Paraquat co-treated with Maneb] results in increased expression of TRP53 protein] (PMID 23985028)
- [Maneb co-treated with Paraquat] results in increased expression of TRP53 mRNA (PMID 23963992)
- Melatonin inhibits the reaction [[Maneb co-treated with Paraquat] results in increased expression of TRP53 mRNA] (PMID 23963992)
- Melatonin inhibits the reaction [[Paraquat co-treated with Maneb] results in decreased expression of TRP53 protein] (PMID 20964710)
- Melatonin inhibits the reaction [[Paraquat co-treated with Maneb] results in increased activity of TRP53 protein modified form] (PMID 20964710)
- [Paraquat co-treated with Maneb] results in decreased expression of TRP53 protein (PMID 20964710)
- [Paraquat co-treated with Maneb] results in increased activity of TRP53 protein modified form (PMID 20964710)
- [Paraquat co-treated with Maneb] results in increased expression of TRP53 protein (PMID 23985028)
- Silymarin inhibits the reaction [[Maneb co-treated with Paraquat] results in increased expression of TRP53 mRNA] (PMID 23963992)
- Silymarin inhibits the reaction [[Paraquat co-treated with Maneb] results in decreased expression of TRP53 protein] (PMID 20964710)
- Silymarin inhibits the reaction [[Paraquat co-treated with Maneb] results in increased activity of TRP53 protein modified form] (PMID 20964710)
- [Maneb co-treated with Paraquat] results in decreased expression of TRP53BP1 mRNA (PMID 36117858)
- [Maneb co-treated with Paraquat] results in decreased expression of TRPC3 mRNA (PMID 36117858)
- [Maneb co-treated with Paraquat] results in increased expression of TRPC4 mRNA (PMID 36117858)
- [Maneb co-treated with Paraquat] results in decreased expression of TRPM3 mRNA (PMID 36117858)
- [Paraquat co-treated with Maneb] affects the expression of TRPM3 mRNA (PMID 22563483)
- [Maneb co-treated with Paraquat] results in increased expression of TSPAN5 mRNA (PMID 36117858)
- [Maneb co-treated with Paraquat] results in decreased expression of TSPOAP1 mRNA (PMID 36117858)
- [Maneb co-treated with Paraquat] results in decreased expression of TSPYL5 mRNA (PMID 36117858)
- [Maneb co-treated with Paraquat] results in decreased expression of TTC27 mRNA (PMID 36117858)
- [Maneb co-treated with Paraquat] results in increased expression of TTYH3 mRNA (PMID 36117858)
- Levodopa inhibits the reaction [[Maneb co-treated with Paraquat] results in increased expression of TUBA1A protein] (PMID 23562983)
- [Maneb co-treated with Paraquat] results in increased expression of TUBA1A protein (PMID 23562983)
- Minocycline inhibits the reaction [[Maneb co-treated with Paraquat] results in increased expression of TUBA1A protein] (PMID 23562983)
- tetrakis(N-methyl-4-pyridiniumyl)porphine manganese(III) complex inhibits the reaction [[Maneb co-treated with Paraquat] results in increased expression of TUBA1A protein] (PMID 23562983)
- [Paraquat co-treated with Maneb] results in decreased expression of TUBA1B mRNA (PMID 18386188)
- [Maneb co-treated with Paraquat] results in decreased expression of TUBB5 mRNA (PMID 23963992)
- Melatonin inhibits the reaction [[Maneb co-treated with Paraquat] results in decreased expression of TUBB5 mRNA] (PMID 23963992)
- [Paraquat co-treated with Maneb] affects the expression of TUSC1 mRNA (PMID 22563483)
- [Maneb co-treated with Paraquat] results in decreased expression of TYRO3 mRNA (PMID 36117858)
- [Maneb co-treated with Paraquat] results in decreased expression of UBB mRNA (PMID 23963992)
- Melatonin inhibits the reaction [[Maneb co-treated with Paraquat] results in decreased expression of UBB mRNA] (PMID 23963992)
- Silymarin inhibits the reaction [[Maneb co-treated with Paraquat] results in decreased expression of UBB mRNA] (PMID 23963992)
- [Paraquat co-treated with Maneb] results in increased expression of UBC mRNA (PMID 18386188)
- [Maneb co-treated with Paraquat] results in decreased expression of UBE2V1 mRNA (PMID 36117858)
- [Maneb co-treated with Paraquat] results in decreased expression of UBP1 mRNA (PMID 36117858)
- [Maneb co-treated with Paraquat] results in decreased expression of UBR3 mRNA (PMID 36117858)
- [Paraquat co-treated with Maneb] affects the expression of UBXN7 mRNA (PMID 22563483)
- [Maneb co-treated with Paraquat] results in decreased expression of UCHL1 protein (PMID 23562983)
- [Paraquat co-treated with Maneb] results in decreased expression of UCHL1 mRNA (PMID 18386188)
- [Paraquat co-treated with Maneb] results in increased expression of UCHL5 mRNA (PMID 18386188)
- [Maneb co-treated with Paraquat] results in increased expression of UEVLD mRNA (PMID 36117858)
- [Maneb co-treated with Paraquat] results in decreased expression of UGCG mRNA (PMID 36117858)
- [Maneb co-treated with Paraquat] results in decreased expression of UHRF1BP1L mRNA (PMID 36117858)
- [Maneb co-treated with Paraquat] results in decreased expression of UNC13C mRNA (PMID 36117858)
- [Paraquat co-treated with Maneb] affects the expression of UNC13C mRNA (PMID 22563483)
- [Maneb co-treated with Paraquat] results in increased expression of UNC5D mRNA (PMID 36117858)
- [Paraquat co-treated with Maneb] results in decreased expression of UPF3B mRNA (PMID 18386188)
- Levodopa inhibits the reaction [[Maneb co-treated with Paraquat] results in increased expression of UQCRC1 protein] (PMID 23562983)
- [Maneb co-treated with Paraquat] results in increased expression of UQCRC1 protein (PMID 23562983)
- tetrakis(N-methyl-4-pyridiniumyl)porphine manganese(III) complex inhibits the reaction [[Maneb co-treated with Paraquat] results in increased expression of UQCRC1 protein] (PMID 23562983)
- [Maneb co-treated with Paraquat] results in decreased expression of URB1 mRNA (PMID 36117858)
- [Maneb co-treated with Paraquat] results in decreased expression of USP13 mRNA (PMID 36117858)
- [Maneb co-treated with Paraquat] results in decreased expression of USP28 mRNA (PMID 36117858)
- [Maneb co-treated with Paraquat] results in decreased expression of USP29 mRNA (PMID 36117858)
- [Maneb co-treated with Paraquat] results in decreased expression of USP35 mRNA (PMID 36117858)
- [Paraquat co-treated with Maneb] affects the expression of UTP14B mRNA (PMID 22563483)
- [Maneb co-treated with Paraquat] results in decreased expression of VAMP5 mRNA (PMID 23963992)
- Melatonin inhibits the reaction [[Maneb co-treated with Paraquat] results in decreased expression of VAMP5 mRNA] (PMID 23963992)
- Silymarin inhibits the reaction [[Maneb co-treated with Paraquat] results in decreased expression of VAMP5 mRNA] (PMID 23963992)
- [Maneb co-treated with Paraquat] results in decreased expression of VCPKMT mRNA (PMID 36117858)
- [Maneb co-treated with Paraquat] results in decreased expression of VEGFC mRNA (PMID 36117858)
- [Maneb co-treated with Paraquat] results in decreased expression of VPS13B mRNA (PMID 36117858)
- [Maneb co-treated with Paraquat] results in decreased expression of VPS37D mRNA (PMID 36117858)
- [Maneb co-treated with Paraquat] results in decreased expression of VPS45 mRNA (PMID 23963992)
- Melatonin inhibits the reaction [[Maneb co-treated with Paraquat] results in decreased expression of VPS45 mRNA] (PMID 23963992)
- [Maneb co-treated with Paraquat] results in decreased expression of VWF mRNA (PMID 36117858)
- [Maneb co-treated with Paraquat] results in increased expression of WASF3 mRNA (PMID 36117858)
- [Maneb co-treated with Paraquat] results in decreased expression of WDR55 mRNA (PMID 36117858)
- [Maneb co-treated with Paraquat] results in decreased expression of WEE1 mRNA (PMID 36117858)
- [Maneb co-treated with Paraquat] results in decreased expression of WFDC18 mRNA (PMID 36117858)
- [Maneb co-treated with Paraquat] results in decreased expression of WFS1 mRNA (PMID 36117858)
- [Maneb co-treated with Paraquat] results in decreased expression of WNK2 mRNA (PMID 36117858)
- [Maneb co-treated with Paraquat] results in decreased expression of WNK3 mRNA (PMID 36117858)
- [Maneb co-treated with Paraquat] results in decreased expression of WNT7B mRNA (PMID 36117858)
- [Maneb co-treated with Paraquat] results in decreased expression of XYLT1 mRNA (PMID 36117858)
- [Maneb co-treated with Paraquat] results in decreased expression of YJEFN3 mRNA (PMID 36117858)
- [Maneb co-treated with Paraquat] results in decreased expression of ZBTB11 mRNA (PMID 36117858)
- [Maneb co-treated with Paraquat] results in decreased expression of ZBTB40 mRNA (PMID 36117858)
- [Paraquat co-treated with Maneb] affects the expression of ZBTB44 mRNA (PMID 22563483)
- [Maneb co-treated with Paraquat] results in decreased expression of ZCCHC12 mRNA (PMID 36117858)
- [Maneb co-treated with Paraquat] results in decreased expression of ZDBF2 mRNA (PMID 36117858)
- [Maneb co-treated with Paraquat] results in decreased expression of ZDHHC2 mRNA (PMID 36117858)
- [Maneb co-treated with Paraquat] results in decreased expression of ZDHHC5 mRNA (PMID 36117858)
- [Maneb co-treated with Paraquat] results in decreased expression of ZFP131 mRNA (PMID 36117858)
- [Maneb co-treated with Paraquat] results in increased expression of ZFP131 mRNA (PMID 36117858)
- [Maneb co-treated with Paraquat] results in decreased expression of ZFP286 mRNA (PMID 36117858)
- [Maneb co-treated with Paraquat] results in decreased expression of ZFP287 mRNA (PMID 36117858)
- [Maneb co-treated with Paraquat] results in decreased expression of ZFP346 mRNA (PMID 36117858)
- [Paraquat co-treated with Maneb] affects the expression of ZFP580 mRNA (PMID 22563483)
- [Maneb co-treated with Paraquat] results in decreased expression of ZFP626 mRNA (PMID 36117858)
- [Maneb co-treated with Paraquat] results in decreased expression of ZFP874A mRNA (PMID 36117858)
- [Maneb co-treated with Paraquat] results in decreased expression of ZFP941 mRNA (PMID 36117858)
- [Maneb co-treated with Paraquat] results in decreased expression of ZFYVE28 mRNA (PMID 36117858)
- [Paraquat co-treated with Maneb] affects the expression of ZHX3 mRNA (PMID 22563483)

Effects on cell and tissue processes:
- Levodopa inhibits the reaction [[Maneb co-treated with Paraquat] results in increased cell activation], in Substantia Nigra, Microglia (PMID 23562983)
- [Maneb co-treated with Paraquat] results in increased cell activation, in Substantia Nigra, Microglia (PMID 23562983)
- Minocycline inhibits the reaction [[Maneb co-treated with Paraquat] results in increased cell activation], in Substantia Nigra, Microglia (PMID 23562983)
- tetrakis(N-methyl-4-pyridiniumyl)porphine manganese(III) complex inhibits the reaction [[Maneb co-treated with Paraquat] results in increased cell activation], in Substantia Nigra, Microglia (PMID 23562983)
- acetovanillone inhibits the reaction [[Maneb co-treated with Paraquat] results in increased cell death], in Brain Stem, Locus Coeruleus, Adrenergic Neurons (PMID 28202386)
- acetovanillone inhibits the reaction [[Paraquat co-treated with Maneb] results in increased cell death], in Pars Compacta, Dopaminergic Neurons (PMID 30797899)
- [Maneb co-treated with Paraquat] results in increased cell death, in Brain Stem, Locus Coeruleus, Adrenergic Neurons (PMID 28202386)
- [Paraquat co-treated with Maneb] results in increased cell death, in Pars Compacta, Dopaminergic Neurons (PMID 30797899)
- Levodopa inhibits the reaction [[Maneb co-treated with Paraquat] results in decreased dopamine biosynthetic process], in Corpus Striatum (PMID 23562983)
- [Maneb co-treated with Paraquat] results in decreased dopamine biosynthetic process, in Corpus Striatum (PMID 23562983)
- Minocycline inhibits the reaction [[Maneb co-treated with Paraquat] results in decreased dopamine biosynthetic process], in Corpus Striatum (PMID 23562983)
- tetrakis(N-methyl-4-pyridiniumyl)porphine manganese(III) complex inhibits the reaction [[Maneb co-treated with Paraquat] results in decreased dopamine biosynthetic process], in Corpus Striatum (PMID 23562983)
- acetovanillone inhibits the reaction [[Paraquat co-treated with Maneb] results in decreased glutathione biosynthetic process], in Mesencephalon (PMID 30797899)
- [Paraquat co-treated with Maneb] results in decreased glutathione biosynthetic process, in Mesencephalon (PMID 30797899)
- Maneb affects glutathione metabolic process, in Liver (PMID 26210702)
- [Maneb affects glutathione metabolic process] which results in decreased abundance of Glutathione, in Liver (PMID 26210702)
- acetovanillone inhibits the reaction [[Paraquat co-treated with Maneb] results in increased iron import into cell], in Mesencephalon (PMID 30797899)
- [Paraquat co-treated with Maneb] results in increased iron import into cell, in Mesencephalon (PMID 30797899)
- Maneb affects L-ascorbic acid metabolic process, in Liver (PMID 26210702)
- [Maneb affects L-ascorbic acid metabolic process] which results in decreased abundance of Ascorbic Acid, in Liver (PMID 26210702)
- acetovanillone inhibits the reaction [[Paraquat co-treated with Maneb] results in increased lipid catabolic process], in Mesencephalon (PMID 30797899)
- Glyburide inhibits the reaction [[[Maneb co-treated with Paraquat] affects lipid catabolic process] which results in increased abundance of 4-hydroxy-2-nonenal], in Mesencephalon (PMID 34052309)
- Glyburide inhibits the reaction [[[Paraquat co-treated with Maneb] affects lipid catabolic process] which results in increased abundance of 4-hydroxy-2-nonenal], in Brain Stem (PMID 32375810)
- [Maneb co-treated with Paraquat] affects lipid catabolic process, in Mesencephalon (PMID 34052309)
- [[Maneb co-treated with Paraquat] affects lipid catabolic process] which results in increased abundance of 4-hydroxy-2-nonenal, in Mesencephalon (PMID 34052309)
- [Paraquat co-treated with Maneb] affects lipid catabolic process, in Brain Stem (PMID 32375810)
- [Paraquat co-treated with Maneb] affects lipid catabolic process, in Mesencephalon (PMID 29568078)
- [[Paraquat co-treated with Maneb] affects lipid catabolic process] which results in increased abundance of 4-hydroxy-2-nonenal, in Brain Stem (PMID 32375810)
- [[Paraquat co-treated with Maneb] affects lipid catabolic process] which results in increased abundance of 4-hydroxy-2-nonenal, in Mesencephalon (PMID 29568078)
- [Paraquat co-treated with Maneb] results in increased lipid catabolic process, in Mesencephalon (PMID 30797899)
- Taurine inhibits the reaction [[[Paraquat co-treated with Maneb] affects lipid catabolic process] which results in increased abundance of 4-hydroxy-2-nonenal], in Mesencephalon (PMID 29568078)
- Maneb results in decreased lipid homeostasis, in Plasma (PMID 26210702)
- [Maneb results in decreased lipid homeostasis] which results in decreased abundance of Cholesterol, HDL, in Plasma (PMID 26210702)
- [Maneb results in decreased lipid homeostasis] which results in increased abundance of Cholesterol, LDL, in Plasma (PMID 26210702)
- [Maneb results in decreased lipid homeostasis] which results in increased abundance of Triglycerides, in Plasma (PMID 26210702)
- Maneb results in increased lipid oxidation, in Liver (PMID 26210702)
- [Maneb results in increased lipid oxidation] which results in increased abundance of Malondialdehyde, in Liver (PMID 26210702)
- [Paraquat co-treated with Maneb] results in decreased maintenance of synapse structure, in Hippocampus (PMID 32169474)
- Poloxamer inhibits the reaction [[Paraquat co-treated with Maneb] results in decreased maintenance of synapse structure], in Hippocampus (PMID 32169474)
- acetovanillone inhibits the reaction [[Maneb co-treated with Paraquat] results in increased microglial cell activation], in Brain Stem, Locus Coeruleus (PMID 28202386)
- Glyburide inhibits the reaction [[Maneb co-treated with Paraquat] results in increased microglial cell activation], in Substantia Nigra, Microglia (PMID 34052309)
- Glyburide inhibits the reaction [[Paraquat co-treated with Maneb] results in increased microglial cell activation], in Locus Coeruleus (PMID 32375810)
- ITGAM protein affects the reaction [[Paraquat co-treated with Maneb] results in increased microglial cell activation], in Locus Coeruleus (PMID 32375810)
- [Maneb co-treated with Paraquat] results in increased microglial cell activation, in Brain Stem, Locus Coeruleus (PMID 28202386)
- [Maneb co-treated with Paraquat] results in increased microglial cell activation, in Substantia Nigra, Microglia (PMID 34052309)
- [Paraquat co-treated with Maneb] results in increased microglial cell activation, in Locus Coeruleus (PMID 32375810)
- [Paraquat co-treated with Maneb] results in increased microglial cell activation, in Substantia Nigra, Microglia (PMID 29568078)
- Taurine inhibits the reaction [[Paraquat co-treated with Maneb] results in increased microglial cell activation], in Substantia Nigra, Microglia (PMID 29568078)
- Levodopa inhibits the reaction [[Maneb co-treated with Paraquat] results in decreased NADH dehydrogenase (ubiquinone) activity], in Brain, Mitochondria (PMID 23562983)
- [Maneb co-treated with Paraquat] results in decreased NADH dehydrogenase (ubiquinone) activity, in Brain, Mitochondria (PMID 23562983)
- Minocycline inhibits the reaction [[Maneb co-treated with Paraquat] results in decreased NADH dehydrogenase (ubiquinone) activity], in Brain, Mitochondria (PMID 23562983)
- tetrakis(N-methyl-4-pyridiniumyl)porphine manganese(III) complex inhibits the reaction [[Maneb co-treated with Paraquat] results in decreased NADH dehydrogenase (ubiquinone) activity], in Brain, Mitochondria (PMID 23562983)
- [Paraquat co-treated with Maneb] results in increased negative regulation of synapse organization, in Hippocampus (PMID 32169474)
- Poloxamer inhibits the reaction [[Paraquat co-treated with Maneb] results in increased negative regulation of synapse organization], in Hippocampus (PMID 32169474)
- Glyburide inhibits the reaction [[Paraquat co-treated with Maneb] affects neuron cellular homeostasis], in Locus Coeruleus (PMID 32375810)
- ITGAM protein affects the reaction [[Paraquat co-treated with Maneb] affects neuron cellular homeostasis], in Locus Coeruleus (PMID 32375810)
- [Paraquat co-treated with Maneb] affects neuron cellular homeostasis, in Locus Coeruleus (PMID 32375810)
- Glyburide inhibits the reaction [[Maneb co-treated with Paraquat] results in increased neuron death], in Substantia Nigra, Dopaminergic Neurons (PMID 34052309)
- Glyburide inhibits the reaction [[Maneb co-treated with Paraquat] results in increased neuron death], in Corpus Striatum, Dopaminergic Neurons (PMID 34052309)
- leucine methyl ester inhibits the reaction [[Paraquat co-treated with Maneb] results in increased neuron death], in Embryo, Mammalian, Mesencephalon, Neuroglia, Cells, Cultured (PMID 29568078)
- [Maneb co-treated with Paraquat] results in increased neuron death, in Substantia Nigra, Dopaminergic Neurons (PMID 34052309)
- [Maneb co-treated with Paraquat] results in increased neuron death, in Corpus Striatum, Dopaminergic Neurons (PMID 34052309)
- [Paraquat co-treated with Maneb] results in increased neuron death, in Substantia Nigra, Dopaminergic Neurons (PMID 29568078)
- [Paraquat co-treated with Maneb] results in increased neuron death, in Embryo, Mammalian, Mesencephalon, Neuroglia, Cells, Cultured (PMID 29568078)
- Taurine inhibits the reaction [[Paraquat co-treated with Maneb] results in increased neuron death], in Substantia Nigra, Dopaminergic Neurons (PMID 29568078)
- Taurine inhibits the reaction [[Paraquat co-treated with Maneb] results in increased neuron death], in Embryo, Mammalian, Mesencephalon, Neuroglia, Cells, Cultured (PMID 29568078)
- [Paraquat co-treated with Maneb] results in increased positive regulation of cell death, in Corpus Striatum, Neurons (PMID 24486957)
- Maneb results in increased positive regulation of DNA catabolic process, in Liver (PMID 26210702)
- Maneb results in decreased positive regulation of glutathione peroxidase activity, in Liver (PMID 26210702)
- Maneb results in increased positive regulation of hydrogen peroxide biosynthetic process, in Liver (PMID 26210702)
- [Paraquat co-treated with Maneb] results in increased positive regulation of microglial cell activation, in Hippocampus (PMID 32169474)
- Poloxamer inhibits the reaction [[Paraquat co-treated with Maneb] results in increased positive regulation of microglial cell activation], in Hippocampus (PMID 32169474)
- [Paraquat co-treated with Maneb] results in increased positive regulation of neuron death, in Pars Compacta, Dopaminergic Neurons (PMID 32169474)
- Poloxamer inhibits the reaction [[Paraquat co-treated with Maneb] results in increased positive regulation of neuron death], in Pars Compacta, Dopaminergic Neurons (PMID 32169474)
- Maneb results in decreased positive regulation of superoxide dismutase activity, in Liver (PMID 26210702)
- Maneb results in increased protein oxidation, in Liver (PMID 26210702)
- Glyburide inhibits the reaction [[[Maneb co-treated with Paraquat] affects reactive oxygen species metabolic process] which results in increased abundance of Reactive Oxygen Species], in Mesencephalon (PMID 34052309)
- Glyburide inhibits the reaction [[[Paraquat co-treated with Maneb] affects reactive oxygen species metabolic process] which results in increased abundance of Reactive Oxygen Species], in Brain Stem (PMID 32375810)
- [Maneb co-treated with Paraquat] affects reactive oxygen species metabolic process, in Mesencephalon (PMID 34052309)
- [[Maneb co-treated with Paraquat] affects reactive oxygen species metabolic process] which results in increased abundance of Reactive Oxygen Species, in Mesencephalon (PMID 34052309)
- [Paraquat co-treated with Maneb] affects reactive oxygen species metabolic process, in Brain Stem (PMID 32375810)
- [[Paraquat co-treated with Maneb] affects reactive oxygen species metabolic process] which results in increased abundance of Reactive Oxygen Species, in Brain Stem (PMID 32375810)
- acetovanillone inhibits the reaction [[Maneb co-treated with Paraquat] results in increased superoxide anion generation], in Brain Stem, Locus Coeruleus (PMID 28202386)
- [Maneb co-treated with Paraquat] results in increased superoxide anion generation, in Brain Stem, Locus Coeruleus (PMID 28202386)
- [Paraquat co-treated with Maneb] affects superoxide anion generation, in Microglia, Cell Line (PMID 29568078)
- [[Paraquat co-treated with Maneb] affects superoxide anion generation] which results in increased abundance of Superoxides, in Microglia, Cell Line (PMID 29568078)
- Taurine inhibits the reaction [[[Paraquat co-treated with Maneb] affects superoxide anion generation] which results in increased abundance of Superoxides], in Microglia, Cell Line (PMID 29568078)
- acetovanillone inhibits the reaction [[Paraquat co-treated with Maneb] affects walking behavior], in Forelimb (PMID 30797899)
- acetovanillone inhibits the reaction [[Paraquat co-treated with Maneb] affects walking behavior], in Hindlimb (PMID 30797899)
- Glyburide inhibits the reaction [[Maneb co-treated with Paraquat] affects walking behavior], in Hindlimb (PMID 34052309)
- [Maneb co-treated with Paraquat] affects walking behavior, in Hindlimb (PMID 34052309)
- [Paraquat co-treated with Maneb] affects walking behavior, in Forelimb (PMID 30797899)
- [Paraquat co-treated with Maneb] affects walking behavior, in Hindlimb (PMID 30797899)
- [Paraquat co-treated with Maneb] affects walking behavior (PMID 29568078)
- Taurine inhibits the reaction [[Paraquat co-treated with Maneb] affects walking behavior] (PMID 29568078)
